Coptidis rhizoma extract
Homo sapiens, Comparative Toxicogenomics Database, MeSH C107393

Interactions in context:
- DDIT3 protein inhibits the reaction [[Huang Qi co-treated with Coptidis rhizoma extract co-treated with Aconitic Acid co-treated with Centella asiatica extract] inhibits the reaction [[Sugars co-treated with TGFB1 protein] results in increased expression of ACTA2 mRNA]] (PMID 38282657)
- DDIT3 protein inhibits the reaction [[Huang Qi co-treated with Coptidis rhizoma extract co-treated with Aconitic Acid co-treated with Centella asiatica extract] inhibits the reaction [[Sugars co-treated with TGFB1 protein] results in increased expression of ACTA2 protein]] (PMID 38282657)
- [Huang Qi co-treated with Coptidis rhizoma extract co-treated with Aconitic Acid co-treated with Centella asiatica extract] inhibits the reaction [[Sugars co-treated with TGFB1 protein] results in increased expression of ACTA2 mRNA] (PMID 38282657)
- [Huang Qi co-treated with Coptidis rhizoma extract co-treated with Aconitic Acid co-treated with Centella asiatica extract] inhibits the reaction [[Sugars co-treated with TGFB1 protein] results in increased expression of ACTA2 protein] (PMID 38282657)
- MEG8 inhibits the reaction [[Huang Qi co-treated with Coptidis rhizoma extract co-treated with Aconitic Acid co-treated with Centella asiatica extract] inhibits the reaction [[Sugars co-treated with TGFB1 protein] results in increased expression of ACTA2 mRNA]] (PMID 38282657)
- MEG8 inhibits the reaction [[Huang Qi co-treated with Coptidis rhizoma extract co-treated with Aconitic Acid co-treated with Centella asiatica extract] inhibits the reaction [[Sugars co-treated with TGFB1 protein] results in increased expression of ACTA2 protein]] (PMID 38282657)
- Coptidis rhizoma extract inhibits the reaction [[Oleic Acid co-treated with Palmitic Acid] results in increased expression of ALB protein] (PMID 38103844)
- DDIT3 protein inhibits the reaction [[Huang Qi co-treated with Coptidis rhizoma extract co-treated with Aconitic Acid co-treated with Centella asiatica extract] inhibits the reaction [[Sugars co-treated with TGFB1 protein] results in decreased expression of ATF3 mRNA]] (PMID 38282657)
- DDIT3 protein inhibits the reaction [[Huang Qi co-treated with Coptidis rhizoma extract co-treated with Aconitic Acid co-treated with Centella asiatica extract] inhibits the reaction [[Sugars co-treated with TGFB1 protein] results in decreased expression of ATF3 protein]] (PMID 38282657)
- [Huang Qi co-treated with Coptidis rhizoma extract co-treated with Aconitic Acid co-treated with Centella asiatica extract] inhibits the reaction [[Sugars co-treated with TGFB1 protein] results in decreased expression of ATF3 mRNA] (PMID 38282657)
- [Huang Qi co-treated with Coptidis rhizoma extract co-treated with Aconitic Acid co-treated with Centella asiatica extract] inhibits the reaction [[Sugars co-treated with TGFB1 protein] results in decreased expression of ATF3 protein] (PMID 38282657)
- MEG8 protein inhibits the reaction [[Huang Qi co-treated with Coptidis rhizoma extract co-treated with Aconitic Acid co-treated with Centella asiatica extract] inhibits the reaction [[Sugars co-treated with TGFB1 protein] results in decreased expression of ATF3 mRNA]] (PMID 38282657)
- MEG8 protein inhibits the reaction [[Huang Qi co-treated with Coptidis rhizoma extract co-treated with Aconitic Acid co-treated with Centella asiatica extract] inhibits the reaction [[Sugars co-treated with TGFB1 protein] results in decreased expression of ATF3 protein]] (PMID 38282657)
- Coptidis rhizoma extract inhibits the reaction [[Oleic Acid co-treated with Palmitic Acid] results in increased expression of CD36 mRNA] (PMID 38103844)
- DDIT3 protein inhibits the reaction [[Huang Qi co-treated with Coptidis rhizoma extract co-treated with Aconitic Acid co-treated with Centella asiatica extract] inhibits the reaction [[Sugars co-treated with TGFB1 protein] results in decreased expression of CELF2 protein]] (PMID 38282657)
- DDIT3 protein inhibits the reaction [[Huang Qi co-treated with Coptidis rhizoma extract co-treated with Aconitic Acid co-treated with Centella asiatica extract] inhibits the reaction [[Sugars co-treated with TGFB1 protein] results in increased expression of CELF2 mRNA]] (PMID 38282657)
- [Huang Qi co-treated with Coptidis rhizoma extract co-treated with Aconitic Acid co-treated with Centella asiatica extract] inhibits the reaction [[Sugars co-treated with TGFB1 protein] results in decreased expression of CELF2 protein] (PMID 38282657)
- [Huang Qi co-treated with Coptidis rhizoma extract co-treated with Aconitic Acid co-treated with Centella asiatica extract] inhibits the reaction [[Sugars co-treated with TGFB1 protein] results in increased expression of CELF2 mRNA] (PMID 38282657)
- MEG8 protein inhibits the reaction [[Huang Qi co-treated with Coptidis rhizoma extract co-treated with Aconitic Acid co-treated with Centella asiatica extract] inhibits the reaction [[Sugars co-treated with TGFB1 protein] results in decreased expression of CELF2 protein]] (PMID 38282657)
- MEG8 protein inhibits the reaction [[Huang Qi co-treated with Coptidis rhizoma extract co-treated with Aconitic Acid co-treated with Centella asiatica extract] inhibits the reaction [[Sugars co-treated with TGFB1 protein] results in increased expression of CELF2 mRNA]] (PMID 38282657)
- DDIT3 protein inhibits the reaction [[Huang Qi co-treated with Coptidis rhizoma extract co-treated with Aconitic Acid co-treated with Centella asiatica extract] inhibits the reaction [[Sugars co-treated with TGFB1 protein] results in decreased expression of CPEB4 mRNA]] (PMID 38282657)
- DDIT3 protein inhibits the reaction [[Huang Qi co-treated with Coptidis rhizoma extract co-treated with Aconitic Acid co-treated with Centella asiatica extract] inhibits the reaction [[Sugars co-treated with TGFB1 protein] results in decreased expression of CPEB4 protein]] (PMID 38282657)
- [Huang Qi co-treated with Coptidis rhizoma extract co-treated with Aconitic Acid co-treated with Centella asiatica extract] inhibits the reaction [[Sugars co-treated with TGFB1 protein] results in decreased expression of CPEB4 mRNA] (PMID 38282657)
- [Huang Qi co-treated with Coptidis rhizoma extract co-treated with Aconitic Acid co-treated with Centella asiatica extract] inhibits the reaction [[Sugars co-treated with TGFB1 protein] results in decreased expression of CPEB4 protein] (PMID 38282657)
- MEG8 protein inhibits the reaction [[Huang Qi co-treated with Coptidis rhizoma extract co-treated with Aconitic Acid co-treated with Centella asiatica extract] inhibits the reaction [[Sugars co-treated with TGFB1 protein] results in decreased expression of CPEB4 mRNA]] (PMID 38282657)
- MEG8 protein inhibits the reaction [[Huang Qi co-treated with Coptidis rhizoma extract co-treated with Aconitic Acid co-treated with Centella asiatica extract] inhibits the reaction [[Sugars co-treated with TGFB1 protein] results in decreased expression of CPEB4 protein]] (PMID 38282657)
- Coptidis rhizoma extract inhibits the reaction [[Oleic Acid co-treated with Palmitic Acid] results in increased expression of CYP7A1 mRNA] (PMID 38103844)
- DDIT3 protein inhibits the reaction [[Huang Qi co-treated with Coptidis rhizoma extract co-treated with Aconitic Acid co-treated with Centella asiatica extract] inhibits the reaction [[Sugars co-treated with TGFB1 protein] results in decreased expression of EDEM3 protein]] (PMID 38282657)
- DDIT3 protein inhibits the reaction [[Huang Qi co-treated with Coptidis rhizoma extract co-treated with Aconitic Acid co-treated with Centella asiatica extract] inhibits the reaction [[Sugars co-treated with TGFB1 protein] results in increased expression of EDEM3 mRNA]] (PMID 38282657)
- DDIT3 protein inhibits the reaction [[Huang Qi co-treated with Coptidis rhizoma extract co-treated with Aconitic Acid co-treated with Centella asiatica extract] inhibits the reaction [[Sugars co-treated with TGFB1 protein] results in increased expression of FN1 protein]] (PMID 38282657)
- DDIT3 protein inhibits the reaction [[Huang Qi co-treated with Coptidis rhizoma extract co-treated with Aconitic Acid co-treated with Centella asiatica extract] inhibits the reaction [[Sugars co-treated with TGFB1 protein] results in increased expression of LAMA1 protein]] (PMID 38282657)
- DDIT3 protein inhibits the reaction [[Huang Qi co-treated with Coptidis rhizoma extract co-treated with Aconitic Acid co-treated with Centella asiatica extract] inhibits the reaction [[Sugars co-treated with TGFB1 protein] results in increased expression of MIR377]] (PMID 38282657)
- DDIT3 protein inhibits the reaction [[Huang Qi co-treated with Coptidis rhizoma extract co-treated with Aconitic Acid co-treated with Centella asiatica extract] inhibits the reaction [[Sugars co-treated with TGFB1 protein] results in increased expression of MIR379]] (PMID 38282657)
- DDIT3 protein inhibits the reaction [[Huang Qi co-treated with Coptidis rhizoma extract co-treated with Aconitic Acid co-treated with Centella asiatica extract] inhibits the reaction [[Sugars co-treated with TGFB1 protein] results in increased expression of MIR494]] (PMID 38282657)
- DDIT3 protein inhibits the reaction [[Huang Qi co-treated with Coptidis rhizoma extract co-treated with Aconitic Acid co-treated with Centella asiatica extract] inhibits the reaction [[Sugars co-treated with TGFB1 protein] results in increased expression of MIR495]] (PMID 38282657)
- DDIT3 protein inhibits the reaction [[Huang Qi co-treated with Coptidis rhizoma extract co-treated with Aconitic Acid co-treated with Centella asiatica extract] inhibits the reaction [[Sugars co-treated with TGFB1 protein] results in increased phosphorylation of SMAD2 protein]] (PMID 38282657)
- DDIT3 protein inhibits the reaction [[Huang Qi co-treated with Coptidis rhizoma extract co-treated with Aconitic Acid co-treated with Centella asiatica extract] inhibits the reaction [[Sugars co-treated with TGFB1 protein] results in increased phosphorylation of SMAD3 protein]] (PMID 38282657)
- [Huang Qi co-treated with Coptidis rhizoma extract co-treated with Aconitic Acid co-treated with Centella asiatica extract] inhibits the reaction [[Sugars co-treated with TGFB1 protein] results in increased expression of DDIT3 mRNA] (PMID 38282657)
- [Huang Qi co-treated with Coptidis rhizoma extract co-treated with Aconitic Acid co-treated with Centella asiatica extract] inhibits the reaction [[Sugars co-treated with TGFB1 protein] results in increased expression of DDIT3 protein] (PMID 38282657)
- [Huang Qi co-treated with Coptidis rhizoma extract co-treated with Aconitic Acid co-treated with Centella asiatica extract] inhibits the reaction [[Sugars co-treated with TGFB1 protein] results in decreased expression of EDEM3 mRNA] (PMID 38282657)
- [Huang Qi co-treated with Coptidis rhizoma extract co-treated with Aconitic Acid co-treated with Centella asiatica extract] inhibits the reaction [[Sugars co-treated with TGFB1 protein] results in decreased expression of EDEM3 protein] (PMID 38282657)
- MEG8 protein inhibits the reaction [[Huang Qi co-treated with Coptidis rhizoma extract co-treated with Aconitic Acid co-treated with Centella asiatica extract] inhibits the reaction [[Sugars co-treated with TGFB1 protein] results in decreased expression of EDEM3 protein]] (PMID 38282657)
- MEG8 protein inhibits the reaction [[Huang Qi co-treated with Coptidis rhizoma extract co-treated with Aconitic Acid co-treated with Centella asiatica extract] inhibits the reaction [[Sugars co-treated with TGFB1 protein] results in increased expression of EDEM3 mRNA]] (PMID 38282657)
- Coptidis rhizoma extract results in increased phosphorylation of and results in decreased activity of EEF2 protein (PMID 24363282)
- Coptidis rhizoma extract inhibits the reaction [[Oleic Acid co-treated with Palmitic Acid] results in increased expression of EGFR protein] (PMID 38103844)
- Coptidis rhizoma extract inhibits the reaction [[Oleic Acid co-treated with Palmitic Acid] results in increased expression of FASN mRNA] (PMID 38103844)
- MEG8 inhibits the reaction [[Huang Qi co-treated with Coptidis rhizoma extract co-treated with Aconitic Acid co-treated with Centella asiatica extract] inhibits the reaction [[Sugars co-treated with TGFB1 protein] results in increased expression of FN1 protein]] (PMID 38282657)
- [Huang Qi co-treated with Coptidis rhizoma extract co-treated with Aconitic Acid co-treated with Centella asiatica extract] inhibits the reaction [[Sugars co-treated with TGFB1 protein] results in increased expression of HSPA5 protein] (PMID 38282657)
- Coptidis rhizoma extract inhibits the reaction [[Oleic Acid co-treated with Palmitic Acid] results in increased expression of IL1B mRNA] (PMID 38103844)
- Coptidis rhizoma extract inhibits the reaction [[Oleic Acid co-treated with Palmitic Acid] results in increased expression of IL6 mRNA] (PMID 38103844)
- [Huang Qi co-treated with Coptidis rhizoma extract co-treated with Aconitic Acid co-treated with Centella asiatica extract] inhibits the reaction [[Sugars co-treated with TGFB1 protein] results in increased expression of LAMA1 protein] (PMID 38282657)
- MEG8 inhibits the reaction [[Huang Qi co-treated with Coptidis rhizoma extract co-treated with Aconitic Acid co-treated with Centella asiatica extract] inhibits the reaction [[Sugars co-treated with TGFB1 protein] results in increased expression of LAMA1 protein]] (PMID 38282657)
- [Huang Qi co-treated with Coptidis rhizoma extract co-treated with Aconitic Acid co-treated with Centella asiatica extract] inhibits the reaction [[Sugars co-treated with TGFB1 protein] results in increased expression of MEG8 mRNA] (PMID 38282657)
- MEG8 inhibits the reaction [[Huang Qi co-treated with Coptidis rhizoma extract co-treated with Aconitic Acid co-treated with Centella asiatica extract] inhibits the reaction [[Sugars co-treated with TGFB1 protein] results in increased phosphorylation of SMAD2 protein]] (PMID 38282657)
- MEG8 inhibits the reaction [[Huang Qi co-treated with Coptidis rhizoma extract co-treated with Aconitic Acid co-treated with Centella asiatica extract] inhibits the reaction [[Sugars co-treated with TGFB1 protein] results in increased phosphorylation of SMAD3 protein]] (PMID 38282657)
- MEG8 protein inhibits the reaction [[Huang Qi co-treated with Coptidis rhizoma extract co-treated with Aconitic Acid co-treated with Centella asiatica extract] inhibits the reaction [[Sugars co-treated with TGFB1 protein] results in increased expression of MIR377]] (PMID 38282657)
- MEG8 protein inhibits the reaction [[Huang Qi co-treated with Coptidis rhizoma extract co-treated with Aconitic Acid co-treated with Centella asiatica extract] inhibits the reaction [[Sugars co-treated with TGFB1 protein] results in increased expression of MIR379]] (PMID 38282657)
- MEG8 protein inhibits the reaction [[Huang Qi co-treated with Coptidis rhizoma extract co-treated with Aconitic Acid co-treated with Centella asiatica extract] inhibits the reaction [[Sugars co-treated with TGFB1 protein] results in increased expression of MIR494]] (PMID 38282657)
- MEG8 protein inhibits the reaction [[Huang Qi co-treated with Coptidis rhizoma extract co-treated with Aconitic Acid co-treated with Centella asiatica extract] inhibits the reaction [[Sugars co-treated with TGFB1 protein] results in increased expression of MIR495]] (PMID 38282657)
- [Huang Qi co-treated with Coptidis rhizoma extract co-treated with Aconitic Acid co-treated with Centella asiatica extract] inhibits the reaction [[Sugars co-treated with TGFB1 protein] results in increased expression of MIR377] (PMID 38282657)
- [Huang Qi co-treated with Coptidis rhizoma extract co-treated with Aconitic Acid co-treated with Centella asiatica extract] inhibits the reaction [[Sugars co-treated with TGFB1 protein] results in increased expression of MIR379] (PMID 38282657)
- [Huang Qi co-treated with Coptidis rhizoma extract co-treated with Aconitic Acid co-treated with Centella asiatica extract] inhibits the reaction [[Sugars co-treated with TGFB1 protein] results in increased expression of MIR494] (PMID 38282657)
- [Huang Qi co-treated with Coptidis rhizoma extract co-treated with Aconitic Acid co-treated with Centella asiatica extract] inhibits the reaction [[Sugars co-treated with TGFB1 protein] results in increased expression of MIR495] (PMID 38282657)
- Coptidis rhizoma extract inhibits the reaction [[Oleic Acid co-treated with Palmitic Acid] results in increased expression of MMP9 protein] (PMID 38103844)
- Coptidis rhizoma extract inhibits the reaction [[Oleic Acid co-treated with Palmitic Acid] results in decreased expression of PPARA mRNA] (PMID 38103844)
- Coptidis rhizoma extract inhibits the reaction [[Oleic Acid co-treated with Palmitic Acid] results in increased expression of PPARG mRNA] (PMID 38103844)
- Coptidis rhizoma extract inhibits the reaction [[Oleic Acid co-treated with Palmitic Acid] results in increased expression of PPARG protein] (PMID 38103844)
- Coptidis rhizoma extract inhibits the reaction [[Oleic Acid co-treated with Palmitic Acid] results in increased expression of SCD1 mRNA] (PMID 38103844)
- [Huang Qi co-treated with Coptidis rhizoma extract co-treated with Aconitic Acid co-treated with Centella asiatica extract] inhibits the reaction [[Sugars co-treated with TGFB1 protein] results in increased phosphorylation of SMAD2 protein] (PMID 38282657)
- [Huang Qi co-treated with Coptidis rhizoma extract co-treated with Aconitic Acid co-treated with Centella asiatica extract] inhibits the reaction [[Sugars co-treated with TGFB1 protein] results in increased phosphorylation of SMAD3 protein] (PMID 38282657)
- Coptidis rhizoma extract inhibits the reaction [[Oleic Acid co-treated with Palmitic Acid] results in increased expression of SREBF1 mRNA] (PMID 38103844)
- Coptidis rhizoma extract inhibits the reaction [[Oleic Acid co-treated with Palmitic Acid] results in increased expression of TNF mRNA] (PMID 38103844)
- Coptidis rhizoma extract results in decreased expression of and results in decreased secretion of VEGFA protein (PMID 24363282)
